Pathway figure: Role played by PDKs in malignant gliomas
Paper: Pyruvate Dehydrogenase Kinase as a Potential Therapeutic Target for Malignant Gliomas. Mithilesh Kumar Jha, et al. Brain Tumor Res Treat. 2013 Oct;1(2):57-63. PMC4027103, F2

Caption: Potential role played by PDKs in malignant gliomas. Glucose entering the cell is metabolized by glycolysis to pyruvate. Most of the pyruvate in non-cancerous cells enters the mitochondria under aerobic conditions and a small fraction is metabolized to lactate. PDH in mitochondria converts pyruvate into acetyl-CoA, which enters the TCA cycle. On the other hand, in glioma cells, the oxidative (mitochondrial) pathway of glucose utilization is suppressed, and most of the pyruvate is converted into lactate. Hence, the relative activities of LDH and PDH determine the fate of pyruvate. PDK, which can be inhibited by DCA, inhibits PDH through phosphorylation and regulates its activities. HIF-1 induces PDK, which inactivates PDH resulting in suppression of the TCA cycle and mitochondrial respiration. Moreover, HIF-1 also stimulates glycolysis and the expression of LDH, thereby facilitating the conversion of pyruvate into lactate. DCA: dichloroacetate, HIF: hypoxia-inducible factor, LDH: lactate dehydrogenase, PDH: pyruvate dehydrogenase, PDK: pyruvate dehydrogenase kinase, TCA: tricarboxylic acid.
